A mathematical model (Strongylocentrotus purpuratus)

673. mRNA_P_Dpt_degradation: mRNA_P_Dpt [cell] => none [Compartment.outside]
   modifier: none [Compartment.outside]
   rate = P_mRNA_deg * mRNA_P_Dpt
   with P_mRNA_deg = 0.119
674. mRNA_P_Dpt_translation: none [Compartment.outside] => PROTEIN_P_Dpt [cell]
   modifier: mRNA_P_Dpt [cell] (raises the rate)
   rate = P_k_translation * mRNA_P_Dpt
   with P_k_translation = 2
675. mRNA_P_Dri_degradation: mRNA_P_Dri [cell] => none [Compartment.outside]
   modifier: none [Compartment.outside]
   rate = P_mRNA_deg * mRNA_P_Dri
   with P_mRNA_deg = 0.119
676. mRNA_P_Dri_translation: none [Compartment.outside] => PROTEIN_P_Dri [cell]
   modifier: mRNA_P_Dri [cell] (raises the rate)
   rate = P_k_translation * mRNA_P_Dri
   with P_k_translation = 2
677. mRNA_P_Endo16_degradation: mRNA_P_Endo16 [cell] => none [Compartment.outside]
   modifier: none [Compartment.outside]
   rate = P_mRNA_deg * mRNA_P_Endo16
   with P_mRNA_deg = 0.119
678. mRNA_P_Endo16_translation: none [Compartment.outside] => PROTEIN_P_Endo16 [cell]
   modifier: mRNA_P_Endo16 [cell] (raises the rate)
   rate = P_k_translation * mRNA_P_Endo16
   with P_k_translation = 2
679. mRNA_P_Erg_degradation: mRNA_P_Erg [cell] => none [Compartment.outside]
   modifier: none [Compartment.outside]
   rate = P_mRNA_deg * mRNA_P_Erg
   with P_mRNA_deg = 0.119
680. mRNA_P_Erg_translation: none [Compartment.outside] => PROTEIN_P_Erg [cell]
   modifier: mRNA_P_Erg [cell] (raises the rate)
   rate = P_k_translation * mRNA_P_Erg
   with P_k_translation = 2
681. mRNA_P_Ets1_degradation: mRNA_P_Ets1 [cell] => none [Compartment.outside]
   modifier: none [Compartment.outside]
   rate = P_mRNA_deg * mRNA_P_Ets1
   with P_mRNA_deg = 0.119
682. mRNA_P_Ets1_translation: none [Compartment.outside] => PROTEIN_P_Ets1 [cell]
   modifier: mRNA_P_Ets1 [cell] (raises the rate)
   rate = P_k_translation * mRNA_P_Ets1
   with P_k_translation = 2
683. mRNA_P_Eve_degradation: mRNA_P_Eve [cell] => none [Compartment.outside]
   modifier: none [Compartment.outside]
   rate = P_mRNA_deg * mRNA_P_Eve
   with P_mRNA_deg = 0.119
684. mRNA_P_Eve_translation: none [Compartment.outside] => PROTEIN_P_Eve [cell]
   modifier: mRNA_P_Eve [cell] (raises the rate)
   rate = P_k_translation * mRNA_P_Eve
   with P_k_translation = 2
685. mRNA_P_Ficolin_degradation: mRNA_P_Ficolin [cell] => none [Compartment.outside]
   modifier: none [Compartment.outside]
   rate = P_mRNA_deg * mRNA_P_Ficolin
   with P_mRNA_deg = 0.119
686. mRNA_P_Ficolin_translation: none [Compartment.outside] => PROTEIN_P_Ficolin [cell]
   modifier: mRNA_P_Ficolin [cell] (raises the rate)
   rate = P_k_translation * mRNA_P_Ficolin
   with P_k_translation = 2
687. mRNA_P_FoxA_degradation: mRNA_P_FoxA [cell] => none [Compartment.outside]
   modifier: none [Compartment.outside]
   rate = P_mRNA_deg * mRNA_P_FoxA
   with P_mRNA_deg = 0.119
688. mRNA_P_FoxA_translation: none [Compartment.outside] => PROTEIN_P_FoxA [cell]
   modifier: mRNA_P_FoxA [cell] (raises the rate)
   rate = P_k_translation * mRNA_P_FoxA
   with P_k_translation = 2
689. mRNA_P_FoxB_degradation: mRNA_P_FoxB [cell] => none [Compartment.outside]
   modifier: none [Compartment.outside]
   rate = P_mRNA_deg * mRNA_P_FoxB
   with P_mRNA_deg = 0.119
690. mRNA_P_FoxB_translation: none [Compartment.outside] => PROTEIN_P_FoxB [cell]
   modifier: mRNA_P_FoxB [cell] (raises the rate)
   rate = P_k_translation * mRNA_P_FoxB
   with P_k_translation = 2
691. mRNA_P_FoxN23_degradation: mRNA_P_FoxN23 [cell] => none [Compartment.outside]
   modifier: none [Compartment.outside]
   rate = P_mRNA_deg * mRNA_P_FoxN23
   with P_mRNA_deg = 0.119
692. mRNA_P_FoxN23_translation: none [Compartment.outside] => PROTEIN_P_FoxN23 [cell]
   modifier: mRNA_P_FoxN23 [cell] (raises the rate)
   rate = P_k_translation * mRNA_P_FoxN23
   with P_k_translation = 2
693. mRNA_P_FoxO_degradation: mRNA_P_FoxO [cell] => none [Compartment.outside]
   modifier: none [Compartment.outside]
   rate = P_mRNA_deg * mRNA_P_FoxO
   with P_mRNA_deg = 0.119
694. mRNA_P_FoxO_translation: none [Compartment.outside] => PROTEIN_P_FoxO [cell]
   modifier: mRNA_P_FoxO [cell] (raises the rate)
   rate = P_k_translation * mRNA_P_FoxO
   with P_k_translation = 2
695. mRNA_P_FvMo_degradation: mRNA_P_FvMo [cell] => none [Compartment.outside]
   modifier: none [Compartment.outside]
   rate = P_mRNA_deg * mRNA_P_FvMo
   with P_mRNA_deg = 0.119
696. mRNA_P_FvMo_translation: none [Compartment.outside] => PROTEIN_P_FvMo [cell]
   modifier: mRNA_P_FvMo [cell] (raises the rate)
   rate = P_k_translation * mRNA_P_FvMo
   with P_k_translation = 2
697. mRNA_P_GataC_degradation: mRNA_P_GataC [cell] => none [Compartment.outside]
   modifier: none [Compartment.outside]
   rate = P_mRNA_deg * mRNA_P_GataC
   with P_mRNA_deg = 0.119
698. mRNA_P_GataC_translation: none [Compartment.outside] => PROTEIN_P_GataC [cell]
   modifier: mRNA_P_GataC [cell] (raises the rate)
   rate = P_k_translation * mRNA_P_GataC
   with P_k_translation = 2
699. mRNA_P_GataE_degradation: mRNA_P_GataE [cell] => none [Compartment.outside]
   modifier: none [Compartment.outside]
   rate = P_mRNA_deg * mRNA_P_GataE
   with P_mRNA_deg = 0.119
700. mRNA_P_GataE_translation: none [Compartment.outside] => PROTEIN_P_GataE [cell]
   modifier: mRNA_P_GataE [cell] (raises the rate)
   rate = P_k_translation * mRNA_P_GataE
   with P_k_translation = 2
701. mRNA_P_Gcad_degradation: mRNA_P_Gcad [cell] => none [Compartment.outside]
   modifier: none [Compartment.outside]
   rate = P_mRNA_deg * mRNA_P_Gcad
   with P_mRNA_deg = 0.119
702. mRNA_P_Gcad_translation: none [Compartment.outside] => PROTEIN_P_Gcad [cell]
   modifier: mRNA_P_Gcad [cell] (raises the rate)
   rate = P_k_translation * mRNA_P_Gcad
   with P_k_translation = 2
703. mRNA_P_Gcm_degradation: mRNA_P_Gcm [cell] => none [Compartment.outside]
   modifier: none [Compartment.outside]
   rate = P_mRNA_deg * mRNA_P_Gcm
   with P_mRNA_deg = 0.119
704. mRNA_P_Gcm_translation: none [Compartment.outside] => PROTEIN_P_Gcm [cell]
   modifier: mRNA_P_Gcm [cell] (raises the rate)
   rate = P_k_translation * mRNA_P_Gcm
   with P_k_translation = 2
705. mRNA_P_Gelsolin_degradation: mRNA_P_Gelsolin [cell] => none [Compartment.outside]
   modifier: none [Compartment.outside]
   rate = P_mRNA_deg * mRNA_P_Gelsolin
   with P_mRNA_deg = 0.119
706. mRNA_P_Gelsolin_translation: none [Compartment.outside] => PROTEIN_P_Gelsolin [cell]
   modifier: mRNA_P_Gelsolin [cell] (raises the rate)
   rate = P_k_translation * mRNA_P_Gelsolin
   with P_k_translation = 2
707. mRNA_P_HesC_degradation: mRNA_P_HesC [cell] => none [Compartment.outside]
   modifier: none [Compartment.outside]
   rate = P_mRNA_deg * mRNA_P_HesC
   with P_mRNA_deg = 0.119
708. mRNA_P_HesC_translation: none [Compartment.outside] => PROTEIN_P_HesC [cell]
   modifier: mRNA_P_HesC [cell] (raises the rate)
   rate = P_k_translation * mRNA_P_HesC
   with P_k_translation = 2
709. mRNA_P_Hex_degradation: mRNA_P_Hex [cell] => none [Compartment.outside]
   modifier: none [Compartment.outside]
   rate = P_mRNA_deg * mRNA_P_Hex
   with P_mRNA_deg = 0.119
710. mRNA_P_Hex_translation: none [Compartment.outside] => PROTEIN_P_Hex [cell]
   modifier: mRNA_P_Hex [cell] (raises the rate)
   rate = P_k_translation * mRNA_P_Hex
   with P_k_translation = 2
711. mRNA_P_Hnf6_degradation: mRNA_P_Hnf6 [cell] => none [Compartment.outside]
   modifier: none [Compartment.outside]
   rate = P_mRNA_deg * mRNA_P_Hnf6
   with P_mRNA_deg = 0.119
712. mRNA_P_Hnf6_translation: none [Compartment.outside] => PROTEIN_P_Hnf6 [cell]
   modifier: mRNA_P_Hnf6 [cell] (raises the rate)
   rate = P_k_translation * mRNA_P_Hnf6
   with P_k_translation = 2
713. mRNA_P_Hox_degradation: mRNA_P_Hox [cell] => none [Compartment.outside]
   modifier: none [Compartment.outside]
   rate = P_mRNA_deg * mRNA_P_Hox
   with P_mRNA_deg = 0.119
714. mRNA_P_Hox_translation: none [Compartment.outside] => PROTEIN_P_Hox [cell]
   modifier: mRNA_P_Hox [cell] (raises the rate)
   rate = P_k_translation * mRNA_P_Hox
   with P_k_translation = 2
715. mRNA_P_Kakapo_degradation: mRNA_P_Kakapo [cell] => none [Compartment.outside]
   modifier: none [Compartment.outside]
   rate = P_mRNA_deg * mRNA_P_Kakapo
   with P_mRNA_deg = 0.119
716. mRNA_P_Kakapo_translation: none [Compartment.outside] => PROTEIN_P_Kakapo [cell]
   modifier: mRNA_P_Kakapo [cell] (raises the rate)
   rate = P_k_translation * mRNA_P_Kakapo
   with P_k_translation = 2
717. mRNA_P_L1_degradation: mRNA_P_L1 [cell] => none [Compartment.outside]
   modifier: none [Compartment.outside]
   rate = P_mRNA_deg * mRNA_P_L1
   with P_mRNA_deg = 0.119
718. mRNA_P_L1_translation: none [Compartment.outside] => PROTEIN_P_L1 [cell]
   modifier: mRNA_P_L1 [cell] (raises the rate)
   rate = P_k_translation * mRNA_P_L1
   with P_k_translation = 2
719. mRNA_P_Lim_degradation: mRNA_P_Lim [cell] => none [Compartment.outside]
   modifier: none [Compartment.outside]
   rate = P_mRNA_deg * mRNA_P_Lim
   with P_mRNA_deg = 0.119
720. mRNA_P_Lim_translation: none [Compartment.outside] => PROTEIN_P_Lim [cell]
   modifier: mRNA_P_Lim [cell] (raises the rate)
   rate = P_k_translation * mRNA_P_Lim
   with P_k_translation = 2
721. mRNA_P_Msp130_degradation: mRNA_P_Msp130 [cell] => none [Compartment.outside]
   modifier: none [Compartment.outside]
   rate = P_mRNA_deg * mRNA_P_Msp130
   with P_mRNA_deg = 0.119
722. mRNA_P_Msp130_translation: none [Compartment.outside] => PROTEIN_P_Msp130 [cell]
   modifier: mRNA_P_Msp130 [cell] (raises the rate)
   rate = P_k_translation * mRNA_P_Msp130
   with P_k_translation = 2
723. mRNA_P_MspL_degradation: mRNA_P_MspL [cell] => none [Compartment.outside]
   modifier: none [Compartment.outside]
   rate = P_mRNA_deg * mRNA_P_MspL
   with P_mRNA_deg = 0.119
724. mRNA_P_MspL_translation: none [Compartment.outside] => PROTEIN_P_MspL [cell]
   modifier: mRNA_P_MspL [cell] (raises the rate)
   rate = P_k_translation * mRNA_P_MspL
   with P_k_translation = 2
725. mRNA_P_Not_degradation: mRNA_P_Not [cell] => none [Compartment.outside]
   modifier: none [Compartment.outside]
   rate = P_mRNA_deg * mRNA_P_Not
   with P_mRNA_deg = 0.119
726. mRNA_P_Not_translation: none [Compartment.outside] => PROTEIN_P_Not [cell]
   modifier: mRNA_P_Not [cell] (raises the rate)
   rate = P_k_translation * mRNA_P_Not
   with P_k_translation = 2
727. mRNA_P_Nrl_degradation: mRNA_P_Nrl [cell] => none [Compartment.outside]
   modifier: none [Compartment.outside]
   rate = P_mRNA_deg * mRNA_P_Nrl
   with P_mRNA_deg = 0.119
728. mRNA_P_Nrl_translation: none [Compartment.outside] => PROTEIN_P_Nrl [cell]
   modifier: mRNA_P_Nrl [cell] (raises the rate)
   rate = P_k_translation * mRNA_P_Nrl
   with P_k_translation = 2
729. mRNA_P_OrCt_degradation: mRNA_P_OrCt [cell] => none [Compartment.outside]
   modifier: none [Compartment.outside]
   rate = P_mRNA_deg * mRNA_P_OrCt
   with P_mRNA_deg = 0.119
730. mRNA_P_OrCt_translation: none [Compartment.outside] => PROTEIN_P_OrCt [cell]
   modifier: mRNA_P_OrCt [cell] (raises the rate)
   rate = P_k_translation * mRNA_P_OrCt
   with P_k_translation = 2
731. mRNA_P_Otx_degradation: mRNA_P_Otx [cell] => none [Compartment.outside]
   modifier: none [Compartment.outside]
   rate = P_mRNA_deg * mRNA_P_Otx
   with P_mRNA_deg = 0.119
732. mRNA_P_Otx_translation: none [Compartment.outside] => PROTEIN_P_Otx [cell]
   modifier: mRNA_P_Otx [cell] (raises the rate)
   rate = P_k_translation * mRNA_P_Otx
   with P_k_translation = 2
733. mRNA_P_Pks_degradation: mRNA_P_Pks [cell] => none [Compartment.outside]
   modifier: none [Compartment.outside]
   rate = P_mRNA_deg * mRNA_P_Pks
   with P_mRNA_deg = 0.119
734. mRNA_P_Pks_translation: none [Compartment.outside] => PROTEIN_P_Pks [cell]
   modifier: mRNA_P_Pks [cell] (raises the rate)
   rate = P_k_translation * mRNA_P_Pks
   with P_k_translation = 2
735. mRNA_P_Pmar1_degradation: mRNA_P_Pmar1 [cell] => none [Compartment.outside]
   modifier: none [Compartment.outside]
   rate = P_mRNA_deg * mRNA_P_Pmar1
   with P_mRNA_deg = 0.119
736. mRNA_P_Pmar1_translation: none [Compartment.outside] => PROTEIN_P_Pmar1 [cell]
   modifier: mRNA_P_Pmar1 [cell] (raises the rate)
   rate = P_k_translation * mRNA_P_Pmar1
   with P_k_translation = 2
737. mRNA_P_Sm27_degradation: mRNA_P_Sm27 [cell] => none [Compartment.outside]
   modifier: none [Compartment.outside]
   rate = P_mRNA_deg * mRNA_P_Sm27
   with P_mRNA_deg = 0.119
738. mRNA_P_Sm27_translation: none [Compartment.outside] => PROTEIN_P_Sm27 [cell]
   modifier: mRNA_P_Sm27 [cell] (raises the rate)
   rate = P_k_translation * mRNA_P_Sm27
   with P_k_translation = 2
739. mRNA_P_Sm30_degradation: mRNA_P_Sm30 [cell] => none [Compartment.outside]
   modifier: none [Compartment.outside]
   rate = P_mRNA_deg * mRNA_P_Sm30
   with P_mRNA_deg = 0.119
740. mRNA_P_Sm30_translation: none [Compartment.outside] => PROTEIN_P_Sm30 [cell]
   modifier: mRNA_P_Sm30 [cell] (raises the rate)
   rate = P_k_translation * mRNA_P_Sm30
   with P_k_translation = 2
741. mRNA_P_Sm50_degradation: mRNA_P_Sm50 [cell] => none [Compartment.outside]
   modifier: none [Compartment.outside]
   rate = P_mRNA_deg * mRNA_P_Sm50
   with P_mRNA_deg = 0.119
742. mRNA_P_Sm50_translation: none [Compartment.outside] => PROTEIN_P_Sm50 [cell]
   modifier: mRNA_P_Sm50 [cell] (raises the rate)
   rate = P_k_translation * mRNA_P_Sm50
   with P_k_translation = 2
743. mRNA_P_Snail_degradation: mRNA_P_Snail [cell] => none [Compartment.outside]
   modifier: none [Compartment.outside]
   rate = P_mRNA_deg * mRNA_P_Snail
   with P_mRNA_deg = 0.119
744. mRNA_P_Snail_translation: none [Compartment.outside] => PROTEIN_P_Snail [cell]
   modifier: mRNA_P_Snail [cell] (raises the rate)
   rate = P_k_translation * mRNA_P_Snail
   with P_k_translation = 2
745. mRNA_P_SoxB1_degradation: mRNA_P_SoxB1 [cell] => none [Compartment.outside]
   modifier: none [Compartment.outside]
   rate = P_mRNA_deg * mRNA_P_SoxB1
   with P_mRNA_deg = 0.119
746. mRNA_P_SoxB1_translation: none [Compartment.outside] => PROTEIN_P_SoxB1 [cell]
   modifier: mRNA_P_SoxB1 [cell] (raises the rate)
   rate = P_k_translation * mRNA_P_SoxB1
   with P_k_translation = 2
747. mRNA_P_SoxC_degradation: mRNA_P_SoxC [cell] => none [Compartment.outside]
   modifier: none [Compartment.outside]
   rate = P_mRNA_deg * mRNA_P_SoxC
   with P_mRNA_deg = 0.119
748. mRNA_P_SoxC_translation: none [Compartment.outside] => PROTEIN_P_SoxC [cell]
   modifier: mRNA_P_SoxC [cell] (raises the rate)
   rate = P_k_translation * mRNA_P_SoxC
   with P_k_translation = 2
749. mRNA_P_SuTx_degradation: mRNA_P_SuTx [cell] => none [Compartment.outside]
   modifier: none [Compartment.outside]
   rate = P_mRNA_deg * mRNA_P_SuTx
   with P_mRNA_deg = 0.119
750. mRNA_P_SuTx_translation: none [Compartment.outside] => PROTEIN_P_SuTx [cell]
   modifier: mRNA_P_SuTx [cell] (raises the rate)
   rate = P_k_translation * mRNA_P_SuTx
   with P_k_translation = 2
751. mRNA_P_TBr_degradation: mRNA_P_TBr [cell] => none [Compartment.outside]
   modifier: none [Compartment.outside]
   rate = P_mRNA_deg * mRNA_P_TBr
   with P_mRNA_deg = 0.119
752. mRNA_P_TBr_translation: none [Compartment.outside] => PROTEIN_P_TBr [cell]
   modifier: mRNA_P_TBr [cell] (raises the rate)
   rate = P_k_translation * mRNA_P_TBr
   with P_k_translation = 2
753. mRNA_P_Tel_degradation: mRNA_P_Tel [cell] => none [Compartment.outside]
   modifier: none [Compartment.outside]
   rate = P_mRNA_deg * mRNA_P_Tel
   with P_mRNA_deg = 0.119
754. mRNA_P_Tel_translation: none [Compartment.outside] => PROTEIN_P_Tel [cell]
   modifier: mRNA_P_Tel [cell] (raises the rate)
   rate = P_k_translation * mRNA_P_Tel
   with P_k_translation = 2
755. mRNA_P_Tgif_degradation: mRNA_P_Tgif [cell] => none [Compartment.outside]
   modifier: none [Compartment.outside]
   rate = P_mRNA_deg * mRNA_P_Tgif
   with P_mRNA_deg = 0.119
756. mRNA_P_Tgif_translation: none [Compartment.outside] => PROTEIN_P_Tgif [cell]
   modifier: mRNA_P_Tgif [cell] (raises the rate)
   rate = P_k_translation * mRNA_P_Tgif
   with P_k_translation = 2
757. mRNA_P_UbiqAlx1_degradation: mRNA_P_UbiqAlx1 [cell] => none [Compartment.outside]
   modifier: none [Compartment.outside]
   rate = P_mRNA_deg * mRNA_P_UbiqAlx1
   with P_mRNA_deg = 0.119
758. mRNA_P_UbiqAlx1_translation: none [Compartment.outside] => PROTEIN_P_UbiqAlx1 [cell]
   modifier: mRNA_P_UbiqAlx1 [cell] (raises the rate)
   rate = P_k_translation * mRNA_P_UbiqAlx1
   with P_k_translation = 2
759. mRNA_P_UbiqES_degradation: mRNA_P_UbiqES [cell] => none [Compartment.outside]
   modifier: none [Compartment.outside]
   rate = P_mRNA_deg * mRNA_P_UbiqES
   with P_mRNA_deg = 0.119
760. mRNA_P_UbiqES_translation: none [Compartment.outside] => PROTEIN_P_UbiqES [cell]
   modifier: mRNA_P_UbiqES [cell] (raises the rate)
   rate = P_k_translation * mRNA_P_UbiqES
   with P_k_translation = 2
761. mRNA_P_UbiqEts1_degradation: mRNA_P_UbiqEts1 [cell] => none [Compartment.outside]
   modifier: none [Compartment.outside]
   rate = P_mRNA_deg * mRNA_P_UbiqEts1
   with P_mRNA_deg = 0.119
762. mRNA_P_UbiqEts1_translation: none [Compartment.outside] => PROTEIN_P_UbiqEts1 [cell]
   modifier: mRNA_P_UbiqEts1 [cell] (raises the rate)
   rate = P_k_translation * mRNA_P_UbiqEts1
   with P_k_translation = 2
763. mRNA_P_UbiqHesC_degradation: mRNA_P_UbiqHesC [cell] => none [Compartment.outside]
   modifier: none [Compartment.outside]
   rate = P_mRNA_deg * mRNA_P_UbiqHesC
   with P_mRNA_deg = 0.119
764. mRNA_P_UbiqHesC_translation: none [Compartment.outside] => PROTEIN_P_UbiqHesC [cell]
   modifier: mRNA_P_UbiqHesC [cell] (raises the rate)
   rate = P_k_translation * mRNA_P_UbiqHesC
   with P_k_translation = 2
765. mRNA_P_UbiqHnf6_degradation: mRNA_P_UbiqHnf6 [cell] => none [Compartment.outside]
   modifier: none [Compartment.outside]
   rate = P_mRNA_deg * mRNA_P_UbiqHnf6
   with P_mRNA_deg = 0.119
766. mRNA_P_UbiqHnf6_translation: none [Compartment.outside] => PROTEIN_P_UbiqHnf6 [cell]
   modifier: mRNA_P_UbiqHnf6 [cell] (raises the rate)
   rate = P_k_translation * mRNA_P_UbiqHnf6
   with P_k_translation = 2
767. mRNA_P_UbiqSoxC_degradation: mRNA_P_UbiqSoxC [cell] => none [Compartment.outside]
   modifier: none [Compartment.outside]
   rate = P_mRNA_deg * mRNA_P_UbiqSoxC
   with P_mRNA_deg = 0.119
768. mRNA_P_UbiqSoxC_translation: none [Compartment.outside] => PROTEIN_P_UbiqSoxC [cell]
   modifier: mRNA_P_UbiqSoxC [cell] (raises the rate)
   rate = P_k_translation * mRNA_P_UbiqSoxC
   with P_k_translation = 2
769. mRNA_P_UbiqTel_degradation: mRNA_P_UbiqTel [cell] => none [Compartment.outside]
   modifier: none [Compartment.outside]
   rate = P_mRNA_deg * mRNA_P_UbiqTel
   with P_mRNA_deg = 0.119
770. mRNA_P_UbiqTel_translation: none [Compartment.outside] => PROTEIN_P_UbiqTel [cell]
   modifier: mRNA_P_UbiqTel [cell] (raises the rate)
   rate = P_k_translation * mRNA_P_UbiqTel
   with P_k_translation = 2
771. mRNA_P_VEGFR_degradation: mRNA_P_VEGFR [cell] => none [Compartment.outside]
   rate = P_mRNA_deg * mRNA_P_VEGFR
   with P_mRNA_deg = 0.119
772. mRNA_P_VEGFR_translation: none [Compartment.outside] => PROTEIN_P_VEGFR [cell]
   modifier: mRNA_P_VEGFR [cell] (raises the rate)
   rate = P_k_translation * mRNA_P_VEGFR
   with P_k_translation = 2
773. mRNA_P_Wnt8_degradation: mRNA_P_Wnt8 [cell] => none [Compartment.outside]
   modifier: none [Compartment.outside]
   rate = P_mRNA_deg * mRNA_P_Wnt8
   with P_mRNA_deg = 0.119
774. mRNA_P_Wnt8_translation: none [Compartment.outside] => PROTEIN_P_Wnt8 [cell]
   modifier: mRNA_P_Wnt8 [cell] (raises the rate)
   rate = P_k_translation * mRNA_P_Wnt8
   with P_k_translation = 2
775. mRNA_P_cB_degradation: mRNA_P_cB [cell] => none [Compartment.outside]
   modifier: none [Compartment.outside]
   rate = P_mRNA_deg * mRNA_P_cB
   with P_mRNA_deg = 0.119
776. mRNA_P_cB_translation: none [Compartment.outside] => PROTEIN_P_cB [cell]
   modifier: mRNA_P_cB [cell] (raises the rate)
   rate = P_k_translation * mRNA_P_cB
   with P_k_translation = 2
777. mRNA_P_z13_degradation: mRNA_P_z13 [cell] => none [Compartment.outside]
   modifier: none [Compartment.outside]
   rate = P_mRNA_deg * mRNA_P_z13
   with P_mRNA_deg = 0.119
778. mRNA_P_z13_translation: none [Compartment.outside] => PROTEIN_P_z13 [cell]
   modifier: mRNA_P_z13 [cell] (raises the rate)
   rate = P_k_translation * mRNA_P_z13
   with P_k_translation = 2

Parameters
E_Notch_S2 = 1; E_Notch_S1 = 0; E_Otx_S1 = 1; E_Otx_S2 = 0; E_SoxB1_S1 = 1; E_SoxB1_S2 = 0; E_SuH_S2 = 1; E_SuH_S1 = 0; E_UMR_S2 = 1; E_UMR_S1 = 0; E_UVAOtx_S2 = 1; E_UVAOtx_S1 = 0
E_UbiqSoxB1_S1 = 1; E_UbiqSoxB1_S2 = 0; E_VEGF_S2 = 1; E_VEGF_S1 = 0; E_cB_S1 = 1; E_cB_S2 = 0; E_Gcad_S1 = 1; E_Gcad_S2 = 0; M_UMANrl_S2 = 1; M_UMANrl_S1 = 0; P_L1_S2 = 1; P_L1_S1 = 0
M_UMADelta_S2 = 1; M_UMADelta_S1 = 0; M_UMR_S2 = 1; M_UMR_S1 = 0; M_SuH_S2 = 1; M_SuH_S1 = 0; M_Notch_S1 = 1; M_Notch_S2 = 0; P_UbiqAlx1_S1 = 1; P_UbiqAlx1_S2 = 0; P_UbiqEts1_S1 = 1; P_UbiqEts1_S2 = 0
P_UbiqHnf6_S1 = 1; P_UbiqHnf6_S2 = 0; P_UbiqTel_S1 = 1; P_UbiqTel_S2 = 0; M_Gcad_S1 = 1; M_Gcad_S2 = 0; P_Gcad_S1 = 1; P_Gcad_S2 = 0; P_UbiqES_S1 = 1; P_UbiqES_S2 = 0; P_UbiqSoxC_S1 = 1; P_UbiqSoxC_S2 = 0
E_UbiqSoxC_S1 (P_UbiqSoxC_S1) = 1; E_UbiqSoxC_S2 (P_UbiqSoxC_S2) = 0; P_Otx_S1 = 1; P_Otx_S2 = 0; M_SoxB1_S1 = 1; M_SoxB1_S2 = 0; P_cB_S1 = 1; P_cB_S2 = 0; M_UbiqSoxB1_S1 = 1; M_UbiqSoxB1_S2 = 0; P_UbiqHesC_S1 = 1; P_UbiqHesC_S2 = 0
P_Ets1_S1 = 1; P_Ets1_S2 = 0; M_cB_S1 = 1; M_cB_S2 = 0; M_Otx_S1 = 1; M_Otx_S2 = 0

Events
- e24: when time >= 24, set E_VEGF_S2 = 0, E_VEGF_S1 = 1, E_SuH_S2 = 0, E_SuH_S1 = 1, M_UMANrl_S2 = 0, M_UMANrl_S1 = 1
- e21: when time >= 21, set E_Notch_S1 = 1, E_Notch_S2 = 0, P_L1_S1 = 1, P_L1_S2 = 0
- e19: when time >= 19, set M_UMADelta_S1 = 1, M_UMADelta_S2 = 0
- e18: when time >= 18, set E_UVAOtx_S1 = 1, E_UVAOtx_S2 = 0
- e15: when time >= 15, set E_UMR_S1 = 1, E_UMR_S2 = 0, M_UMR_S1 = 1, M_UMR_S2 = 0, P_Otx_S1 = 1, P_Otx_S2 = 0
- e12: when time >= 12, set M_SuH_S1 = 1, M_SuH_S2 = 0
- e30: when time >= 30, set E_VEGF_S2 = 1, E_VEGF_S1 = 0, E_SuH_S2 = 1, E_SuH_S1 = 0, M_UMANrl_S2 = 1, M_UMANrl_S1 = 0, E_Notch_S2 = 1, E_Notch_S1 = 0, P_L1_S2 = 1, P_L1_S1 = 0, M_UMADelta_S2 = 1, M_UMADelta_S1 = 0, E_UVAOtx_S2 = 1, E_UVAOtx_S1 = 0, M_Notch_S1 = 0, M_Notch_S2 = 1, P_UbiqAlx1_S1 = 0, P_UbiqAlx1_S2 = 1, P_UbiqEts1_S1 = 0, P_UbiqEts1_S2 = 1, M_SuH_S2 = 1, M_SuH_S1 = 0, E_UMR_S2 = 1, E_UMR_S1 = 0, M_UMR_S2 = 1, M_UMR_S1 = 0
- e23: when time >= 23, set P_UbiqHnf6_S1 = 0, P_UbiqHnf6_S2 = 1
- e29: when time >= 29, set P_UbiqTel_S2 = 1, P_UbiqTel_S1 = 0
- e20: when time >= 20, set M_Gcad_S1 = 0, M_Gcad_S2 = 1, P_Gcad_S1 = 0, P_Gcad_S2 = 1, P_UbiqES_S1 = 0, P_UbiqES_S2 = 1
- e17: when time >= 17, set P_UbiqSoxC_S2 = 1, P_UbiqSoxC_S1 = 0, E_UbiqSoxC_S2 = 1, E_UbiqSoxC_S1 = 0
- e14: when time >= 14, set E_SoxB1_S1 = 0, E_SoxB1_S2 = 1, M_SoxB1_S1 = 0, M_SoxB1_S2 = 1, P_cB_S1 = 0, P_cB_S2 = 1, M_UbiqSoxB1_S1 = 0, M_UbiqSoxB1_S2 = 1
- e8: when time >= 8, set P_UbiqHesC_S2 = 1, P_UbiqHesC_S1 = 0
- e11: when time >= 11, set P_Ets1_S1 = 0, P_Ets1_S2 = 1, E_cB_S1 = 0, E_cB_S2 = 1, M_cB_S1 = 0, M_cB_S2 = 1, E_Gcad_S1 = 0, E_Gcad_S2 = 1, E_Otx_S1 = 0, E_Otx_S2 = 1, M_Otx_S1 = 0, M_Otx_S2 = 1

This is Kuhn2009_EndoMesodermNetwork (BioModels BIOMD0000000235).

Organism: Strongylocentrotus purpuratus
Publication: PMID 19698179
Annotated as: KEGG spu04310, KEGG spu04330, GO:0042663, GO:0060070, GO:0007219

This a model from the article:
Monte Carlo analysis of an ODE Model of the Sea Urchin Endomesoderm Network.
Kühn C, Wierling C, Kühn A, Klipp E, Panopoulou G, Lehrach H, Poustka AJ. BMC Syst Biol.2009 Aug 23;3:83. 19698179,
Abstract:
BACKGROUND: Gene Regulatory Networks (GRNs) control the differentiation, specification and function of cells at the genomic level. The levels of interactions within large GRNs are of enormous depth and complexity. Details about many GRNs are emerging, but in most cases it is unknown to what extent they control a given process, i.e. the grade of completeness is uncertain. This uncertainty stems from limited experimental data, which is the main bottleneck for creating detailed dynamical models of cellular processes. Parameter estimation for each node is often infeasible for very large GRNs. We propose a method, based on random parameter estimations through Monte-Carlo simulations to measure completeness grades of GRNs. RESULTS: We developed a heuristic to assess the completeness of large GRNs, using ODE simulations under different conditions and randomly sampled parameter sets to detect parameter-invariant effects of perturbations. To test this heuristic, we constructed the first ODE model of the whole sea urchin endomesoderm GRN, one of the best studied large GRNs. We find that nearly 48% of the parameter-invariant effects correspond with experimental data, which is 65% of the expected optimal agreement obtained from a submodel for which kinetic parameters were estimated and used for simulations. Randomized versions of the model reproduce only 23.5% of the experimental data. CONCLUSION: The method described in this paper enables an evaluation of network topologies of GRNs without requiring any parameter values. The benefit of this method is exemplified in the first mathematical analysis of the complete Endomesoderm Network Model. The predictions we provide deliver candidate nodes in the network that are likely to be erroneous or miss unknown connections, which may need additional experiments to improve the network topology. This mathematical model can serve as a scaffold for detailed and more realistic models. We propose that our method can be used to assess a completeness grade of any GRN. This could be especially useful for GRNs involved in human diseases, where often the amount of connectivity is unknown and/or many genes/interactions are missing.
The paper describes several models, Mi, i=1...n, where M0 correspond to the unperturbed model and all the others correspond to the perturbed model. This model is the unperturbed model. The model reproduces figure 5 of the reference publication. The figures were generated by running 1 simulation, whereas in the paper the plotted values are the means of 800 simulations using randomly samples parameter sets. Additional information from the Author: The parameter that were randomly samples are the transcription parameters c_Proteins... and k_Proteins. The parameter were sampled from a lognormal distribution with sigma = 1.5 and mu = 0.5 (part 10 of 10)